Peptidoglycan biosynthesis in Streptococcus thermophilus (strain ATCC BAA-491 / LMD-9)

Class: Cell wall biogenesis

Member: D-alanine--D-alanine ligase, gene ddl (STER_1544), UniProt Q03JC6, EC 6.3.2.4
  2 D-alanine + ATP = D-alanyl-D-alanine + ADP + phosphate + H(+) [RHEA:11224]
  Cofactors: Mg(2+), Mn(2+)
  Location: Cytoplasm
  Function: Cell wall formation.
  Evidence for the pathway: by sequence model
Member: Phospho-N-acetylmuramoyl-pentapeptide-transferase, gene mraY (STER_1665), UniProt Q03J12, EC 2.7.8.13
  UDP-N-acetyl-alpha-D-muramoyl-L-alanyl-gamma-D-glutamyl-L-lysyl-D-alanyl-D-alanine + di-trans,octa-cis-undecaprenyl phosphate = Mur2Ac(oyl-L-Ala-gamma-D-Glu-L-Lys-D-Ala-D-Ala)-di-trans,octa-cis-undecaprenyl diphosphate + UMP [RHEA:21920]
  Cofactors: Mg(2+)
  Location: Cell membrane; Multi-pass membrane protein
  Function: Catalyzes the initial step of the lipid cycle reactions in the biosynthesis of the cell wall peptidoglycan: transfers peptidoglycan precursor phospho-MurNAc-pentapeptide from UDP-MurNAc-pentapeptide onto the lipid carrier undecaprenyl phosphate, yielding undecaprenyl-pyrophosphoryl-MurNAc-pentapeptide, known as lipid I.
  Evidence for the pathway: by sequence model
Member: UDP-N-acetylenolpyruvoylglucosamine reductase, gene murB (STER_1497), UniProt Q03JH0, EC 1.3.1.98
  UDP-N-acetyl-alpha-D-muramate + NADP(+) = UDP-N-acetyl-3-O-(1-carboxyvinyl)-alpha-D-glucosamine + NADPH + H(+) [RHEA:12248]
  Cofactors: FAD
  Location: Cytoplasm
  Function: Cell wall formation.
  Evidence for the pathway: by sequence model
Member: UDP-N-acetylmuramate--L-alanine ligase, gene murC (STER_0286), UniProt Q03MH6, EC 6.3.2.8
  UDP-N-acetyl-alpha-D-muramate + L-alanine + ATP = UDP-N-acetyl-alpha-D-muramoyl-L-alanine + ADP + phosphate + H(+) [RHEA:23372]
  Location: Cytoplasm
  Evidence for the pathway: by sequence model
Member: UDP-N-acetylmuramoylalanine--D-glutamate ligase, gene murD (STER_0773), UniProt Q03L98, EC 6.3.2.9
  UDP-N-acetyl-alpha-D-muramoyl-L-alanine + D-glutamate + ATP = UDP-N-acetyl-alpha-D-muramoyl-L-alanyl-D-glutamate + ADP + phosphate + H(+) [RHEA:16429]
  Location: Cytoplasm
  Evidence for the pathway: by sequence model
Member: UDP-N-acetylmuramoyl-L-alanyl-D-glutamate--L-lysine ligase, gene murE (STER_0387), UniProt Q03M85, EC 6.3.2.7
  UDP-N-acetyl-alpha-D-muramoyl-L-alanyl-D-glutamate + L-lysine + ATP = UDP-N-acetyl-alpha-D-muramoyl-L-alanyl-gamma-D-glutamyl-L-lysine + ADP + phosphate + H(+) [RHEA:17969]
  Location: Cytoplasm
  Function: Catalyzes the addition of L-lysine to the nucleotide precursor UDP-N-acetylmuramoyl-L-alanyl-D-glutamate (UMAG) in the biosynthesis of bacterial cell-wall peptidoglycan.
  Evidence for the pathway: by sequence model
Member: UDP-N-acetylglucosamine--N-acetylmuramyl-(pentapeptide) pyrophosphoryl-undecaprenol N-acetylglucosamine transferase, gene murG (STER_0774), UniProt Q03L97, EC 2.4.1.227
  Mur2Ac(oyl-L-Ala-gamma-D-Glu-L-Lys-D-Ala-D-Ala)-di-trans,octa-cis-undecaprenyl diphosphate + UDP-N-acetyl-alpha-D-glucosamine = beta-D-GlcNAc-(1->4)-Mur2Ac(oyl-L-Ala-gamma-D-Glu-L-Lys-D-Ala-D-Ala)-di-trans,octa-cis-undecaprenyl diphosphate + UDP + H(+) [RHEA:23192]
  Location: Cell membrane; Peripheral membrane protein; Cytoplasmic side
  Evidence for the pathway: by sequence model
Member: Glutamate racemase, gene murI (STER_0302), UniProt Q03MG1, EC 5.1.1.3
  L-glutamate = D-glutamate [RHEA:12813]
  Evidence for the pathway: by sequence model
